A compound

Properties:
- Formula: C15H26N2O7
- Exact mass: 346.1740
- Mol weight: 346.38

Name of this compound: Spenolimycin
KEGG compound C17970

Cross-references:
- CAS: 95041-97-7
- PubChem: 96024190
- ChEBI: 81421
- KNApSAcK: C00018616
- NIKKAJI: J39.180H
